MNXR201258: reaction in the MetaNetX namespace

Reaction: glutathione disulfide + tert-butanol + H2O = 2 glutathione + tert-butyl hydroperoxide
Mass and charge balanced.

The same reaction in each source database:
- Rhea 69412: tert-butyl hydroperoxide + 2 glutathione = tert-butanol + glutathione disulfide + H2O
